Transcription factor: Nr2e3 (nuclear receptor subfamily 2, group E, member 3)
Species: Mus musculus
Database: TRRUST v2
Content: regulatory links found by sentence-based text mining and checked by hand

Activated targets (1):
- Rho (rhodopsin): PMID 15689355
